Pyrimidine Dimers
Cricetulus griseus, Comparative Toxicogenomics Database, MeSH D011740

Effects on cell and tissue processes:
- [[Arsenic Trioxide affects cellular response to UV-B] which results in decreased nucleotide-excision repair] which results in increased abundance of Pyrimidine Dimers, in CHO Cells (PMID 33562002)
- [[Resveratrol affects cellular response to UV-B] which results in decreased nucleotide-excision repair] which results in increased abundance of Pyrimidine Dimers, in CHO Cells (PMID 33562002)
- [[Spironolactone affects cellular response to UV-B] which results in decreased nucleotide-excision repair] which results in increased abundance of Pyrimidine Dimers, in CHO Cells (PMID 33562002)
- [[veliparib affects cellular response to UV-B] which results in decreased nucleotide-excision repair] which results in increased abundance of Pyrimidine Dimers, in CHO Cells (PMID 33562002)
